Organism: Arabidopsis thaliana
Source: PlantGSEA

Genes (11):
- AT4G35080 (high-affinity nickel-transport family protein)
- AT5G42120 (Concanavalin A-like lectin protein kinase family protein)
- JAZ4 (jasmonate-zim-domain protein 4)
- MIR169a (ncRNA)
- NF-YA1 (nuclear factor Y, subunit A1)
- NF-YA10 (nuclear factor Y, subunit A10)
- NF-YA2 (nuclear factor Y, subunit A2)
- NF-YA3 (nuclear factor Y, subunit A3)
- NF-YA5 (nuclear factor Y, subunit A5)
- NF-YA8 (nuclear factor Y, subunit A8)
- NF-YA9 (nuclear factor Y, subunit A9)

Gene set: BREAKFIELD_PREDICTED_ATH-MIR169D
Predicted targets of ath-miR169d according to Breakfield et al., Genome Research 2011.
Collection: other
